L-arginine biosynthesis in Escherichia coli O7:K1 (strain IAI39 / ExPEC)

Class: Amino-acid biosynthesis

Regulator: Arginine repressor, gene argR (ECIAI39_3728), UniProt B7NKV0
  Location: Cytoplasm
  Function: Regulates arginine biosynthesis genes.

Sub-pathway: L-ornithine from N(2)-acetyl-L-ornithine (linear)
Step 1 of 1: Acetylornithine deacetylase, gene argE (ECIAI39_3032), UniProt B7NU43, EC 3.5.1.16
  N(2)-acetyl-L-ornithine + H2O = L-ornithine + acetate [RHEA:15941]
  Cofactors: Zn(2+), Co(2+), glutathione
  Location: Cytoplasm
  Evidence for the pathway: by sequence model

Sub-pathway: L-arginine from L-ornithine and carbamoyl phosphate
Step 2 of 3: Argininosuccinate synthase, gene argG (ECIAI39_3668), UniProt B7NKP0, EC 6.3.4.5
  L-citrulline + L-aspartate + ATP = 2-(N(omega)-L-arginino)succinate + AMP + diphosphate + H(+) [RHEA:10932]
  Location: Cytoplasm
  Evidence for the pathway: by sequence model
Step 3 of 3: Argininosuccinate lyase, gene argH (ECIAI39_3029), UniProt B7NU40, EC 4.3.2.1
  2-(N(omega)-L-arginino)succinate = fumarate + L-arginine [RHEA:24020]
  Location: Cytoplasm
  Evidence for the pathway: by sequence model
